MNXR156153: Endotoxin Synthesis phosphotransferase n C16 0

Reaction: KDO 2 lipid A + 1,2-dihexadecanoyl-sn-glycero-3-phosphate = KDO 2 lipid A with 1 diphosphate + 1,2-dihexadecanoyl-sn-glycerol
Not balanced or not checked.
Compounds:
- KDO 2 lipid A (MNXM1093281; biggM:lipaA)
- 1,2-dihexadecanoyl-sn-glycero-3-phosphate (MNXM731668; chebi:72859), C35H67O8P, charge -2, SMILES CCCCCCCCCCCCCCCC(=O)OC[C@H](COP(=O)([O-])[O-])OC(=O)CCCCCCCCCCCCCCC
- KDO 2 lipid A with 1 diphosphate (MNXM1093283; biggM:lipaF)
- 1,2-dihexadecanoyl-sn-glycerol (MNXM3132; chebi:82929), C35H68O5, charge 0, SMILES CCCCCCCCCCCCCCCC(=O)OC[C@H](CO)OC(=O)CCCCCCCCCCCCCCC

The same reaction in each source database:
- BiGG EDTXSF160 (Endotoxin Synthesis phosphotransferase n C16 0): 1,2-Diacyl-sn-glycerol (dihexadecanoyl, n-C16:0) + KDO 2  lipid  A  with 1 diphosphate C110H196N2O42P3 = 1,2-dihexadecanoyl-sn-glycerol 3-phosphate + KDO 2  lipid  A  C110H196N2O39P2
